Reaction: 1,2-Diacyl-sn-glycerol(16:0/20:5(5Z,8Z,11Z,14Z,17Z)) (MNXM1091517) + (6Z,9Z,12Z)-octadecatrienoate (MNXM3995) = Triacylglycerol (16:0/20:5(5Z,8Z,11Z,14Z,17Z)/18:3(6Z,9Z,12Z)) (MNXM1094182) + H2O (WATER)
Not balanced or not checked.
Compounds:
- 1,2-Diacyl-sn-glycerol(16:0/20:5(5Z,8Z,11Z,14Z,17Z)) (MNXM1091517; biggM:12dgr160205n3)
- (6Z,9Z,12Z)-octadecatrienoate (MNXM3995; chebi:32391), C18H29O2, charge -1, SMILES CCCCC/C=C\C/C=C\C/C=C\CCCCC(=O)[O-]
- Triacylglycerol (16:0/20:5(5Z,8Z,11Z,14Z,17Z)/18:3(6Z,9Z,12Z)) (MNXM1094182; biggM:tag160205n3183n6)
- H2O (WATER; mnx:WATER), H2O, charge 0, SMILES [H]O[H]

The same reaction in each source database:
- BiGG: H+ + Gamma-linolenic acid + 1,2-Diacyl-sn-glycerol(16:0/20:5(5Z,8Z,11Z,14Z,17Z)) = H2O H2O + Triacylglycerol (16:0/20:5(5Z,8Z,11Z,14Z,17Z)/18:3(6Z,9Z,12Z))

Names: Triacylglycerol acylhydrolase (16:0/20:5(5Z,8Z,11Z,14Z,17Z)/18:3(6Z,9Z,12Z))

Source identifiers: BiGG TAGAH_PALM_EPA_GLNA_c
MetaNetX MNXR162875
